E3 ubiquitin ligase: TRIM21 (tripartite motif containing 21)
Species: Homo sapiens
Database: UbiBrowser, known E3 ligase substrates
Description: E3 family: RING

Substrates (33):
- TRIM21 (tripartite motif containing 21): Recently, we showed that UnpEL/Usp4 is an isopeptidase that can deconjugate ubiquitin from self-ubiquitinated Ro52; PMID 16472766
- X: TRIM21 interacts with HBx protein and targets HBx for ubiquitination and proteasomal degradation, leading to impaired HBx-mediated degradation of Smc6 and suppression of HBV replication; PMID 34097931
- AKT1 (AKT serine/threonine kinase 1): TRIM21 modulated the osteogenic process of MSCs by acting as an E3 ubiquitin ligase to mediate the K48-linked ubiquitination of Akt mesenchymal stem cells (MSCs); PMID 35051432
- KRT17 (keratin 17): K17 was ubiquitylated by upregulated E3 ligase Trim21 in pso-mix-treated HaCaT cells, and this process is dependent on Trim21-mediated K63-linkage; PMID 29859926
- USP4 (ubiquitin specific peptidase 4): Here, we showed that UnpEL is ubiquitinated by Ro52 in cooperation with UbcH5B in vitro; PMID 16472766
- IRF3 (interferon regulatory factor 3): In contrast, functional analyses of immune cells from Trim21(-/-) mice revealed no abnormalities in their composition or function, even though ubiquitylation of IRF3 and IRF8 was impaired; PMID 19494276
- NUP62 (nucleoporin 62): Induced TRIM21 ISGylation by IFN-beta enhances p62 ubiquitination to prevent its autophagosome targeting; PMID 34257278
- TRIM5 (tripartite motif containing 5): In addition to the self-ubiquitination, we show that TRIM5alpha is ubiquitinated by another E3 ubiquitin ligase, Ro52, and deubiquitinated by YopJ, one of the pathogenic proteins derived from Yersinia species; PMID 18312418
- SHMT2 (serine hydroxymethyltransferase 2): TRIM21 acts as an E3 ubiquitin ligase for SHMT2; PMID 30367038
- ATG5 (autophagy related 5): TRIM21 affected autophagy by ubiquitinating ATG5 through K48 for proteasomal degradation.; PMID 37083684
- TRIM33 (tripartite motif containing 33): Moreover, TRIM21 forms a complex with the beta-catenin upstream regulator, TIF1gamma, in the nucleus and accelerated its degradation by inducing K48-linked ubiquitination at K5 site, consequently increasing further nuclear beta-catenin presence.; PMID 37771771
- IRF8 (interferon regulatory factor 8): In contrast, functional analyses of immune cells from Trim21(-/-) mice revealed no abnormalities in their composition or function, even though ubiquitylation of IRF3 and IRF8 was impaired; PMID 19494276
- G3BP1 (G3BP stress granule assembly factor 1): G3BP1_HUMAN: Ubiquitinated by TRIM21 via 'Lys-63'-linked polyubiquitination; PMID 36692217
- UFD1 (ubiquitin recognition factor in ER associated degradation 1): The study elucidates the function of Trim21, an E3 ubiquitin ligase, through its interaction with UFD1, facilitating K27-linkage ubiquitination of UFD1 and inhibiting its incorporation into the VCP complex.; PMID 39368714
- SQSTM1 (sequestosome 1): TRIM21 plays an essential role in redox regulation by directly interacting with SQSTM1/p62 and ubiquitylating p62 at lysine(K)7 via K63-linkage.; PMID 26942676
- CDKN1A (cyclin dependent kinase inhibitor 1A): Ubiquitination of p21 by E3 Ligase TRIM21 Promotes the Proliferation of Human Neuroblastoma Cells; PMID 33900537
- MAVS (mitochondrial antiviral signaling protein): TRIM21 is induced and interacts with MAVS to promote K27-linked polyubiquitination at Lys325 of MAVS.; PMID 29743353
- IGHG1 (immunoglobulin heavy constant gamma 1 (G1m marker)): PMID 18641315
- IKBKB (inhibitor of nuclear factor kappa B kinase subunit beta): These results suggest that Ro52 down-regulates Tax-induced NF-kappaB signalling by monoubiquitinating IKKbeta and by reducing the level of Tax; PMID 19675099
- DDX41 (DEAD-box helicase 41): TRIM21 is therefore an interferon-inducible E3 ligase that induces the Lys48 (K48)-linked ubiquitination and degradation of DDX41; PMID 23222971
- RELA (RELA proto-oncogene, NF-kB subunit): Trim21 colocalized with p65/Nuclear factor-kappaB (NF-kappaB) in the cytosol and physically bound and ubiquitinated p65 via a lysine 63 (K63) linkage; PMID 32232831
- IRF7 (interferon regulatory factor 7): PMID 21183682
- CDT1 (chromatin licensing and DNA replication factor 1): PMID 16407252
- CDKN1B (cyclin dependent kinase inhibitor 1B): A TRIM21-containing SCF(SKP2)-like complex is shown to mediate ubiquitination of CDKN1B ('Thr-187
- CTNNB1 (catenin beta 1): TRIM21-mediated K63- polyubiquitination of β-catenin (Figure 3K).; PMID 37771771
- NMI (N-myc and STAT interactor): Trim21 mediates K63-linked ubiquitination of Nmi on K22 residue.; PMID 26342464
- SNAI1 (snail family transcriptional repressor 1): Overexpression of TRIM21 leads to increased ubiquitination and proteosomal degradation of Snail, while depletion of TRIM21 decreases the ubiquitination of Snail; PMID 30502437
- IFI16 (interferon gamma inducible protein 16): We also discovered that HPV E7 recruited the E3 ligase TRIM21 to ubiquitinate and degrade the IFI16 inflammasome, leading to the inhibition of cell pyroptosis and self-escape from immune surveillance; PMID 33061806
- IFI27 (interferon alpha inducible protein 27): IFI27_HUMAN: Ubiquitinated by TRIM21 via 'Lys-6'-linked ubiquitin chains; PMID 36426955
- GMPS (guanosine monophosphate synthase): Mechanistically, SNORD50A/B clearly enhances the interaction between E3 ubiquitin ligase TRIM21 and its substrate GMPS by forming a complex among them, thereby promoting GMPS ubiquitination and its subsequent cytoplasmic sequestration; PMID 33742136
- P4HA2 (prolyl 4-hydroxylase subunit alpha 2): Subsequent investigation revealed that tripartite motif-containing protein 21 (TRIM21) interacts with P4HA2 through the RING domain, promoting K48-linked and K63-linked ubiquitination followed by proteasome-dependent degradation of P4HA2.; PMID 40379610
- EPHX1 (epoxide hydrolase 1): TRIM21 interacts with EPHX1 through its SPRY domain and promotes ubiquitin-mediated degradation of EPHX1 via K33- and K48-linked ubiquitination at the K105 site.; PMID 39739616
- PHB1 (prohibitin 1): Here, we found that LPLUNC1 stabilised PHB1 by inhibiting PHB1 ubiquitination, which is mediated by E3 ligase TRIM21; PMID 30886235
